# HrcA regulon

Organism: Laribacter hongkongensis HLHK9
Source: RegPrecise 3
Regulator type: Transcription factor
Regulation mode: repressor
Size: 5 genes in 3 operons
Method: comparative genomics reconstruction; positions are relative to the first gene's start codon

Regulated operons:
Operon groS-groL
  Site: TTAGCACTCGTGAAGCGGGAGTGCTAA at -97 (score 7)
  groS (LHK_01878): Heat shock protein 60 family co-chaperone GroES
  groL (LHK_01877): Heat shock protein 60 family chaperone GroEL
Operon groS-groL
  Site: TTGGCACTCGTGAGTGATGAGTGCTAA at -97 (score 6.9)
  groS (LHK_00659): Heat shock protein 60 family co-chaperone GroES
  groL (LHK_00660): Heat shock protein 60 family chaperone GroEL
Operon rpoH
  Site: TTATCACTCAACCAGGCCGAGTGCTAA at -55 (score 6.7)
  rpoH (LHK_00231): Heat shock response RNA polymerase sigma factor RpoH (Sigma 32)

Biological process: Heat shock response
Effector: Heat shock
Regulator family: HrcA
Regulator locus tag: LHK_01206
Regulog: HrcA - Various betaproteobacteria
